# Module M60: propionate catabolic process, 2-methylcitrate cycle

Organism: Escherichia coli str. K-12 substr. MG1655
Source: Abasy Atlas
Method: natural decomposition of the regulatory network into locally independent modules

Genes:
- ascB: 6-phospho-β-glucosidase; cryptic
- ascF: AscF
- ascG: AscG DNA-binding transcriptional repressor
- htpG: HtpG monomer
- prpB: 2-methylisocitrate lyase
- prpC: 2-methylcitrate synthase
- prpD: 2-methylcitrate dehydratase
- prpE: propionyl-CoA synthetase
- prpR: PrpR DNA-binding transcriptional dual regulator
- ybiT: putative ATP-binding component of a transport system

Enriched processes: propionate catabolic process, 2-methylcitrate cycle (GO:0019629, q = 1.1e-07); propionate metabolic process, methylcitrate cycle (GO:0019679, q = 3.6e-04)
